# TRAF1 (TNF receptor associated factor 1)

Organism: Homo sapiens
Source: UbiBrowser, known E3 ligase substrates

E3 family: Other

Substrates (1):
- MAP3K14 (mitogen-activated protein kinase kinase kinase 14): PMID 22199232
